SLC6A13 (Homo sapiens): relations recorded in Comparative Toxicogenomics Database
Gene-to-gene relations here were derived automatically, often by joining two papers through a shared chemical. They need not mean that one gene acts on the other.

SLC6A13 changes the state of CHRNA5 [PMID 8388298, 21748804]; CHRNB1 [PMID 8388298, 21748804]; GABBR1 [PMID 11125035, 15627515, 21748804]; GABBR2 [PMID 11125035, 15627515, 21748804]; GABRA1 [PMID 1977069, 9316872, 10825391, 11137757, 11812690, 12939268 and 11 more]; GABRA2 [PMID 10683198, 21748804, 29038840]; GABRA4 [PMID 18762200, 21748804, 29038840]; GABRA6 [PMID 9316872, 21748804, 29038840]; GABRB1 [PMID 1977069, 10683198, 10825391, 21111751, 21748804, 29038840]; GABRB2 [PMID 11137757, 11812690, 12939268, 14637376, 18275132, 20819908 and 7 more]; GABRB3 [PMID 9316872, 18762200, 21111751, 21748804, 29038840]; GABRD [PMID 18762200, 21748804, 29038840]; GABRE [PMID 21748804]; GABRG1 [PMID 21748804, 29038840]; GABRG2 [PMID 9316872, 11137757, 11812690, 12939268, 14637376, 18275132 and 8 more].
SLC6A13 is affected by (-)-epigallocatechin 3-gallate [PMID 22079256]; 2-palmitoylglycerol [PMID 37199045]; Arsenic [PMID 18414638]; Licochalcone B [PMID 33647349]; N(alpha)-methyl-L-tryptophan [PMID 31054353]; N-Nitrosopyrrolidine [PMID 32234424]; O-methyleugenol [PMID 32234424]; Resveratrol [PMID 23557933]; S-(1,2-dichlorovinyl)-L-cysteine [PMID 35811015]; Silver [PMID 26014281]; Zinc deficiency [PMID 18593933]; aflatoxin B1 [PMID 22100608, 30157460]; aristolochic acid A [PMID 33212167]; benzo[a]pyrene [PMID 19770486, 21715664, 21839799, 22228805, 27901495, 32234424]; cisplatin [PMID 27392435]; ethyl methanesulfonate [PMID 23649840]; hydralazine [PMID 17183730]; lipopolysaccharide [PMID 35811015]; methyl methanesulfonate [PMID 23649840]; potassium chromate [PMID 22079256]; rotenone [PMID 29955902]; testosterone [PMID 33359661]; triclosan [PMID 30510588]; valproic acid [PMID 17183730].